Kera (MGI:MGI:1202398)
Organism: Mus musculus
Type: Gene Ontology causal activity model

Annotated activities:
- Kera acts causally upstream of or within cornea development in camera-type eye [mutant phenotype: PMID 10802664]